Pathway figure: Illustration of selected insulin secretion signalling pathways in the pancreatic Beta-cell
Paper: Successful Use of a GLP-1 Receptor Agonist as Add-on Therapy to Sulfonylurea in the Treatment of KCNJ11 Neonatal Diabetes. Morten Hindsø, et al. Eur J Case Rep Intern Med. 2021;8(3):002352. PMC8046272, F1

Caption: Illustration of selected insulin secretion signalling pathways in the pancreatic β-cell. Activation of the insulin secretion pathway requires closure of the ATP-sensitive potassium channel which in healthy persons is triggered by glucose degradation leading to increased intracellular ATP. In persons with KCNJ11 mutations, the Kir6.2- subunit of the KATP channel is defective and closure of the channel requires treatment with sulfonylurea, which binds to the SUR1-subunit of the channel. GLP-1 receptor agonists potentate an already active insulin secretion pathway by binding and activating the GLP-1 receptor. ATP, adenosine triphosphate; cAMP, cyclic adenosine monophosphate; GLP-1, glucagon-like peptide 1; GLUT2, glucose transporter 2; KATP, ATP-sensitive potassium channel; SUR-1, sulfonylurea receptor-1
